Pathway: L-valine biosynthesis
Organism: Leptothrix cholodnii (strain ATCC 51168 / LMG 8142 / SP-6) (Leptothrix discophora (strain SP-6))

Class: Amino-acid biosynthesis

Sub-pathway: L-valine from pyruvate
Step 2 of 4: Ketol-acid reductoisomerase (NADP(+)), gene ilvC (Lcho_2891), UniProt B1XYB1, EC 1.1.1.86
  (2R)-2,3-dihydroxy-3-methylbutanoate + NADP(+) = (2S)-2-acetolactate + NADPH + H(+) [RHEA:22068]
  (2R,3R)-2,3-dihydroxy-3-methylpentanoate + NADP(+) = (S)-2-ethyl-2-hydroxy-3-oxobutanoate + NADPH + H(+) [RHEA:13493]
  Cofactors: Mg(2+)
  Evidence for the pathway: by sequence model
Step 3 of 4: Dihydroxy-acid dehydratase, gene ilvD (Lcho_1490), UniProt B1Y816, EC 4.2.1.9
  (2R)-2,3-dihydroxy-3-methylbutanoate => 3-methyl-2-oxobutanoate + H2O [RHEA:24809]
  (2R,3R)-2,3-dihydroxy-3-methylpentanoate => (S)-3-methyl-2-oxopentanoate + H2O [RHEA:27694]
  Cofactors: [2Fe-2S] cluster, Mg(2+)
  Function: Functions in the biosynthesis of branched-chain amino acids. Catalyzes the dehydration of (2R,3R)-2,3-dihydroxy-3-methylpentanoate (2,3-dihydroxy-3-methylvalerate) into 2-oxo-3-methylpentanoate (2-oxo-3-methylvalerate) and of (2R)-2,3-dihydroxy-3-methylbutanoate (2,3-dihydroxyisovalerate) into 2-oxo-3-methylbutanoate (2-oxoisovalerate), the penultimate precursor to L-isoleucine and L-valine, respectively.
  Evidence for the pathway: by sequence model
